Subunit: ACAT1
Organism: Homo sapiens

Complexes listed under this subunit:
ACAT1 x4 [PDB; PDB:2ibw, PDB:2ibu, PDB:2ib8, PDB:2ib7, PDB:2ib9, PDB:2iby, PDB:2f2s]